# 10-formyltetrahydrofolate:GDP-alpha-D-perosamine N-formyltransferase
KEGG reaction R12790

[Equation]
10-Formyltetrahydrofolate + GDP-4-amino-4,6-dideoxy-alpha-D-mannose <=> Tetrahydrofolate + GDP-N-formyl-alpha-D-perosamine

[Compounds]
  Tetrahydrofolate (C00101, C19H23N7O6)
  10-Formyltetrahydrofolate (C00234, C20H23N7O7)
  GDP-4-amino-4,6-dideoxy-alpha-D-mannose (C20638, C16H26N6O14P2)
  GDP-N-formyl-alpha-D-perosamine (C22397, C17H26N6O15P2)

[Substrate-product pairs]
  Tetrahydrofolate / 10-Formyltetrahydrofolate (RC00026)

[Pathways]
  Biosynthesis of various nucleotide sugars (map00541)
  Metabolic pathways (map01100)
  Biosynthesis of nucleotide sugars (map01250)

[Modules]
  GDP-D-Rha4NFormyl biosynthesis, GDP-Man => GDP-D-Rha4N => GDP-D-Rha4NFormyl (M01034)

[Enzymes]
  GDP-perosamine N-formyltransferase (EC 2.1.2.14)

[Orthologs]
  GDP-perosamine N-formyltransferase (wbkC, K00607)

[Cross-references]
  RHEA: 68591
